# 3-sulfolactate bisulfite-lyase
KEGG reaction R07633

[Equation]
(2R)-3-Sulfolactate <=> Pyruvate + HSO3-

[Compounds]
* Pyruvate (C00022, C3H4O3)
* HSO3- (C11481, HSO3)
* (2R)-3-Sulfolactate (C11537, C3H6O6S)

[Substrate-product pairs]
* Pyruvate / (2R)-3-Sulfolactate (RC01785)

[Pathways]
* Cysteine and methionine metabolism (map00270)
* Sulfoquinovose metabolism (map00566)
* Metabolic pathways (map01100)

[Enzymes]
* (2R)-sulfolactate sulfo-lyase (EC 4.4.1.24)

[Orthologs]
* (2R)-sulfolactate sulfo-lyase subunit alpha (suyA, K16845)
* (2R)-sulfolactate sulfo-lyase subunit beta (suyB, K16846)

[Cross-references]
* RHEA: 21431
